Reaction: KDO 2 lipid A (MNXM1093281) + undecaprenyl diphosphate (MNXM1364680) = KDO 2 lipid A with 1 diphosphate (MNXM1093283) + Undecaprenyl phosphate (MNXM733031)
Not balanced or not checked.
Compounds:
- KDO 2 lipid A (MNXM1093281; biggM:lipaA)
- undecaprenyl diphosphate (MNXM1364680; chebi:53042), C55H92O7P2, charge 0, SMILES CC(C)=CCCC(C)=CCCC(C)=CCCC(C)=CCCC(C)=CCCC(C)=CCCC(C)=CCCC(C)=CCCC(C)=CCCC(C)=CCCC(C)=CCOP(=O)(O)OP(=O)(O)O
- KDO 2 lipid A with 1 diphosphate (MNXM1093283; biggM:lipaF)
- Undecaprenyl phosphate (MNXM733031; biggM:udcpp), C55H90O4P, charge -1, SMILES CC(C)=CCCC(C)=CCCC(C)=CCCC(C)=CCCC(C)=CCCC(C)=CCCC(C)=CCCC(C)=CCCC(C)=CCCC(C)=CCCC(C)=CCOP(=O)([O-])O

The same reaction in each source database:
- BiGG: Undecaprenyl phosphate + KDO 2  lipid  A  with 1 diphosphate C110H196N2O42P3 = Undecaprenyl diphosphate + KDO 2  lipid  A  C110H196N2O39P2

Names: Endotoxin Synthesis phosphorylase

Source identifiers: BiGG EDTXSF1
MetaNetX MNXR156149
